Chloroalkane and chloroalkene degradation in an organism that the file does not name
Subsystem of OptFlux repository model iCyn731, a genome-scale metabolic model of an organism that the file does not name. It holds 2 reactions and 1 gene.
The model file names no subsystems; reactions are grouped by the subsystem or pathway that their identifiers have in BiGG, VMH, KEGG or MetaCyc, so a group may be only a fragment of its pathway.

1. trans-3-Chloro-2-propene-1-ol:NAD+ oxidoreductase, EC 1.1.1.1
   NAD + trans-3-Chloro-2-propene-1-ol <=> NADH + H+ + 3-Chloroallyl aldehyde  (cytosol)
   Genes: Cyan7425_4050

2. cis-3-Chloro-2-propene-1-ol:NAD+ oxidoreductase, EC 1.1.1.1
   NAD + cis-3-Chloro-2-propene-1-ol <=> NADH + H+ + cis-3-Chloroallyl aldehyde  (cytosol)
   Genes: Cyan7425_4050